# GTP-binding protein
KEGG ortholog K06207
Symbol: typA, bipA

Functional classification:
  KEGG Orthology (KO) > Not Included in Pathway or Brite > Unclassified: signaling and cellular processes > Signaling proteins

Genes in model organisms:
  Arabidopsis thaliana (thale cress): EMB2785, SVR3
  Escherichia coli K-12 MG1655: bipA
  Bacillus subtilis subsp. subtilis 168: bipA
  Oryza sativa japonica (Japanese rice): 4327008, 4329037
  Mycobacterium tuberculosis H37Rv: typA
  Pseudomonas aeruginosa PAO1: typA
  Synechocystis sp. PCC 6803: fus

Cross-references:
  COG: COG1217

References:
  Farris M et al. BipA: a tyrosine-phosphorylated GTPase that mediates interactions between enteropathogenic Escherichia coli (EPEC) and epithelial cells. Mol Microbiol 28:265-79 (1998) PMID:9622352
  Grant AJ et al. Co-ordination of pathogenicity island expression by the BipA GTPase in enteropathogenic Escherichia coli (EPEC). Mol Microbiol 48:507-21 (2003) PMID:12675808
